CLCN7 (Homo sapiens): relations recorded in Comparative Toxicogenomics Database
This database curates links between chemicals and genes. Its gene-to-gene pairs are inferred by rule, often only because both genes are linked to the same chemical, so the cited papers may not show a direct effect.

CLCN7 has its expression controlled by INS [PMID 28628672].
CLCN7 is affected by 2-methylcholine [PMID 21179406]; 3-chloropropane-1,2-diol [PMID 34812491]; 3-isobutyl-1-methyl-7H-xanthine [PMID 28628672]; FR900359 [PMID 37730182]; N,N,N',N'-tetrakis(2-pyridylmethyl)ethylenediamine [PMID 12756304]; acrolein [PMID 32699268, 32845096]; aflatoxin B1 [PMID 30157460]; alpha-pinene [PMID 32699268]; aristolochic acid A [PMID 33212167]; atrazine [PMID 22378314]; benzo[a]pyrene [PMID 27901495]; bisphenol A [PMID 21786754, 25181051, 29275510, 30903817, 31601247]; bisphenol F [PMID 28628672]; cisplatin [PMID 27392435]; cobalt dichloride [PMID 19376846]; copper(II) chloride [PMID 17211630]; coumarin [PMID 35688186]; cyclosporin A [PMID 20106945]; dexamethasone [PMID 28628672]; doxorubicin [PMID 29803840]; ginsenoside Rb1 [PMID 34812491]; indometacin [PMID 28628672]; ozone [PMID 32699268, 32845096, 35430440]; silicon dioxide [PMID 25895662]; sodium arsenite [PMID 20816728].
CLCN7 is affected by sunitinib [PMID 31533062]; valproic acid [PMID 29154799]; volatile organic compound [PMID 32699268]; zinc sulfate [PMID 12756304].